MNXR194516: reaction in the MetaNetX namespace

Reaction: 1-hydroxy-5alpha-androstan-3,17-dione (MNXM1120467) = 5alpha-androst-1-ene-3,17-dione (MNXM162638) + H2O (WATER)
Mass and charge balanced.
Compounds:
- 1-hydroxy-5alpha-androstan-3,17-dione (MNXM1120467; chebi:157754), C19H28O3, charge 0, SMILES C[C@]12C(O)CC(=O)C[C@@H]1CC[C@@H]1[C@@H]2CC[C@]2(C)C(=O)CC[C@@H]12
- 5alpha-androst-1-ene-3,17-dione (MNXM162638; chebi:133930), C19H26O2, charge 0, SMILES C[C@]12C=CC(=O)C[C@@H]1CC[C@@H]1[C@@H]2CC[C@]2(C)C(=O)CC[C@@H]12
- H2O (WATER; mnx:WATER), H2O, charge 0, SMILES [H]O[H]

The same reaction in each source database:
- MetaCyc RXN-21464: androsta-1-ene-3,17-dione + H2O => 1-hydroxyandrostan-3,17-dione
- Rhea 65876: 5alpha-androst-1-ene-3,17-dione + H2O = 1-hydroxy-5alpha-androstan-3,17-dione
